Curated chemical-gene interactions, Comparative Toxicogenomics Database
Organism: organism not stated

Interactions in context:
- the compound binds to and results in increased activity of DRD2 protein (PMID 20494958)

Compound: U 95666E (MeSH C108539)
